# conserved hypothetical protein (PA3500)

Organism: Pseudomonas aeruginosa PAO1
Location: Cytoplasmic
General function: oxidation-reduction process
Specific function: oxidoreductase activity, 2 iron, 2 sulfur cluster binding